Hydromorphone
Homo sapiens, Comparative Toxicogenomics Database, MeSH D004091

Hydromorphone affects the activity of protein:
- HTR3A (PMID 18635474)

Hydromorphone results in increased activity of protein:
- OPRM1 (PMID 32734307)

Effects on cell and tissue processes:
- Hydromorphone results in increased regulation of blood pressure, in Cardiovascular System (PMID 19949319)
